MNXR156605: EX M00510

Reaction: 1-Acylglycerol-VLDL-Pool (MNXM1089014) [side 1] = 1-Acylglycerol-VLDL-Pool (MNXM1089014) [side 2]
Mass and charge balanced. Transport between compartments.

The same reaction in each source database:
- BiGG EX_M00510_e (EX M00510): 1-Acylglycerol-VLDL-Pool [model boundary] = 1-Acylglycerol-VLDL-Pool [extracellular]
